Category: Skeletal muscles
Organism: Homo sapiens
Source: UniProt tissue, tissue

Members (34):
- ACAD9, ADAMTS4, AIFM2, ATP13A4, ATP6AP2, AUNIP, CAMK1G, CKMT2, CLCN1, DCX, DIXDC1, DNAJA3, DNM1L, GJC2, GPT, LMOD2, LMOD3, MTMR12, MTRNR2L2, MTRNR2L3, MTRNR2L4, MYLK2, MYO18B, MYOF, PEX26, QSOX2, RBM24, SCHIP1, SCRIB, SEPTIN10, SLC41A1, SMYD3, STAU1, ZNF304